Particulate Matter (part 7 of 7)
Danio rerio, Comparative Toxicogenomics Database, MeSH D052638

- [Vehicle Emissions results in increased abundance of Particulate Matter] which results in decreased expression of TCNBA protein (PMID 34057650)
- [Vehicle Emissions results in increased abundance of Particulate Matter] which results in increased expression of TCNBB mRNA (PMID 34057650)
- [Vehicle Emissions results in increased abundance of Particulate Matter] which results in decreased expression of TDH2 mRNA (PMID 34057650)
- [Vehicle Emissions results in increased abundance of Particulate Matter] which results in decreased expression of TDH2 protein (PMID 34057650)
- [Vehicle Emissions results in increased abundance of Particulate Matter] which results in decreased expression of TDRD3 protein (PMID 34057650)
- [Vehicle Emissions results in increased abundance of Particulate Matter] which results in increased expression of TEFA mRNA (PMID 34057650)
- [Vehicle Emissions results in increased abundance of Particulate Matter] which results in increased expression of TESCB mRNA (PMID 34057650)
- [Vehicle Emissions results in increased abundance of Particulate Matter] which results in increased expression of TFA mRNA (PMID 36371460)
- [Vehicle Emissions results in increased abundance of Particulate Matter] which results in increased expression of TFB1M mRNA (PMID 34057650)
- [Air Pollutants results in increased abundance of Particulate Matter] which results in decreased expression of TH mRNA (PMID 34678400)
- [Vehicle Emissions results in increased abundance of Particulate Matter] which results in decreased expression of TH protein (PMID 34057650)
- [Vehicle Emissions results in increased abundance of Particulate Matter] which results in decreased expression of TH2 mRNA (PMID 34057650)
- [Vehicle Emissions results in increased abundance of Particulate Matter] which results in increased expression of THY1 mRNA (PMID 34057650, 36371460)
- [Vehicle Emissions results in increased abundance of Particulate Matter] which results in increased expression of TIMM29 protein (PMID 34057650)
- [Vehicle Emissions results in increased abundance of Particulate Matter] which results in increased expression of TLCD1 mRNA (PMID 34057650)
- [Vehicle Emissions results in increased abundance of Particulate Matter] which results in decreased expression of TLCD5B mRNA (PMID 34057650)
- [Vehicle Emissions results in increased abundance of Particulate Matter] which results in increased expression of TMED10 protein (PMID 34057650)
- [Vehicle Emissions results in increased abundance of Particulate Matter] which results in increased expression of TMEM14CB mRNA (PMID 34057650)
- [Vehicle Emissions results in increased abundance of Particulate Matter] which results in increased expression of TMPRSS13A mRNA (PMID 34057650)
- [Vehicle Emissions results in increased abundance of Particulate Matter] which results in increased expression of TMPRSS13B mRNA (PMID 34057650)
- [Air Pollutants results in increased abundance of Particulate Matter] which results in decreased expression of TNFA mRNA (PMID 38590343)
- [Vehicle Emissions results in increased abundance of Particulate Matter] which results in decreased expression of TNN protein (PMID 34057650)
- [Vehicle Emissions results in increased abundance of Particulate Matter] which results in decreased expression of TNNI2A.1 protein (PMID 34057650)
- [Vehicle Emissions results in increased abundance of Particulate Matter] which results in increased expression of TNNI2B.2 mRNA (PMID 36371460)
- [Vehicle Emissions results in increased abundance of Particulate Matter] which results in decreased expression of TNXBA protein (PMID 34057650)
- [Vehicle Emissions results in increased abundance of Particulate Matter] which results in decreased expression of TOM1L2 protein (PMID 34057650)
- [Vehicle Emissions results in increased abundance of Particulate Matter] which results in decreased expression of TOMM5 protein (PMID 34057650)
- [Vehicle Emissions results in increased abundance of Particulate Matter] which results in decreased expression of TOMM6 protein (PMID 34057650)
- [Vehicle Emissions results in increased abundance of Particulate Matter] which results in decreased expression of TOX2 protein (PMID 34057650)
- Resveratrol inhibits the reaction [Particulate Matter results in increased expression of TP53 mRNA] (PMID 32376357)
- [Vehicle Emissions results in increased abundance of Particulate Matter] which results in decreased expression of TP53BP1 protein (PMID 34057650)
- [Vehicle Emissions results in increased abundance of Particulate Matter] which results in decreased expression of TPM4A protein (PMID 34057650)
- [Vehicle Emissions results in increased abundance of Particulate Matter] which results in decreased expression of TPM4B protein (PMID 34057650)
- [Vehicle Emissions results in increased abundance of Particulate Matter] which results in decreased expression of TPMA protein (PMID 34057650)
- [Vehicle Emissions results in increased abundance of Particulate Matter] which results in increased expression of TPMT.1 mRNA (PMID 34057650)
- [Vehicle Emissions results in increased abundance of Particulate Matter] which results in decreased expression of TPPP3 protein (PMID 34057650)
- [Vehicle Emissions results in increased abundance of Particulate Matter] which results in increased expression of TRIM108 mRNA (PMID 34057650)
- [Vehicle Emissions results in increased abundance of Particulate Matter] which results in decreased expression of TRMT1 protein (PMID 34057650)
- [Vehicle Emissions results in increased abundance of Particulate Matter] which results in increased expression of TRPV1 mRNA (PMID 34057650)
- [Vehicle Emissions results in increased abundance of Particulate Matter] which results in increased expression of TRUB1 mRNA (PMID 34057650)
- [Vehicle Emissions results in increased abundance of Particulate Matter] which results in increased expression of TSC22D3 mRNA (PMID 34057650)
- [Vehicle Emissions results in increased abundance of Particulate Matter] which results in increased expression of TSPO mRNA (PMID 34057650)
- [Vehicle Emissions results in increased abundance of Particulate Matter] which results in increased expression of TSTD1 protein (PMID 34057650)
- [Vehicle Emissions results in increased abundance of Particulate Matter] which results in increased expression of TTBK2B protein (PMID 34057650)
- [Vehicle Emissions results in increased abundance of Particulate Matter] which results in decreased expression of TTC19 protein (PMID 34057650)
- [Vehicle Emissions results in increased abundance of Particulate Matter] which results in decreased expression of TTC8 protein (PMID 34057650)
- [Vehicle Emissions results in increased abundance of Particulate Matter] which results in increased expression of TTR mRNA (PMID 34057650)
- [Vehicle Emissions results in increased abundance of Particulate Matter] which results in decreased expression of TUBA1B protein (PMID 34057650)
- [Vehicle Emissions results in increased abundance of Particulate Matter] which results in decreased expression of TUBB2 protein (PMID 34057650)
- [Vehicle Emissions results in increased abundance of Particulate Matter] which results in increased expression of TXN mRNA (PMID 34057650)
- [Vehicle Emissions results in increased abundance of Particulate Matter] which results in decreased expression of U2AF2A protein (PMID 34057650)
- [Vehicle Emissions results in increased abundance of Particulate Matter] which results in increased expression of UAP1 mRNA (PMID 34057650)
- [Vehicle Emissions results in increased abundance of Particulate Matter] which results in decreased expression of UBA3 protein (PMID 34057650)
- [Vehicle Emissions results in increased abundance of Particulate Matter] which results in decreased expression of UBA52 mRNA (PMID 36371460)
- [Vehicle Emissions results in increased abundance of Particulate Matter] which results in decreased expression of UBE2E3 protein (PMID 34057650)
- [Vehicle Emissions results in increased abundance of Particulate Matter] which results in decreased expression of UBE2L3B protein (PMID 34057650)
- [Vehicle Emissions results in increased abundance of Particulate Matter] which results in decreased expression of UBL5 protein (PMID 34057650)
- [Vehicle Emissions results in increased abundance of Particulate Matter] which results in decreased expression of UCMAB protein (PMID 34057650)
- [Vehicle Emissions results in increased abundance of Particulate Matter] which results in increased expression of UCP2 mRNA (PMID 34057650, 36371460)
- [Vehicle Emissions results in increased abundance of Particulate Matter] which results in increased expression of UCP3 mRNA (PMID 34057650)
- [Vehicle Emissions results in increased abundance of Particulate Matter] which results in increased expression of UEVLD mRNA (PMID 34057650)
- [Vehicle Emissions results in increased abundance of Particulate Matter] which results in increased expression of UGT1A1 mRNA (PMID 34057650)
- [Vehicle Emissions results in increased abundance of Particulate Matter] which results in increased expression of UGT1A1 protein (PMID 34057650)
- [Vehicle Emissions results in increased abundance of Particulate Matter] which results in increased expression of UGT1A7 mRNA (PMID 34057650)
- [Vehicle Emissions results in increased abundance of Particulate Matter] which results in increased expression of UGT1A7 protein (PMID 34057650)
- [Vehicle Emissions results in increased abundance of Particulate Matter] which results in increased expression of UGT1B1 mRNA (PMID 34057650)
- [Vehicle Emissions results in increased abundance of Particulate Matter] which results in increased expression of UGT1B1 protein (PMID 34057650)
- [Vehicle Emissions results in increased abundance of Particulate Matter] which results in increased expression of UGT1B5 mRNA (PMID 36371460)
- [Vehicle Emissions results in increased abundance of Particulate Matter] which results in increased expression of UGT2A4 mRNA (PMID 34057650)
- [Vehicle Emissions results in increased abundance of Particulate Matter] which results in increased expression of UGT2A4 protein (PMID 34057650)
- [Vehicle Emissions results in increased abundance of Particulate Matter] which results in increased expression of UGT2B1 protein (PMID 34057650)
- [Vehicle Emissions results in increased abundance of Particulate Matter] which results in increased expression of UGT5A1 mRNA (PMID 34057650)
- [Vehicle Emissions results in increased abundance of Particulate Matter] which results in increased expression of UGT5A2 mRNA (PMID 34057650)
- [Vehicle Emissions results in increased abundance of Particulate Matter] which results in decreased expression of UNC119B protein (PMID 34057650)
- [Vehicle Emissions results in increased abundance of Particulate Matter] which results in decreased expression of UNKL protein (PMID 34057650)
- [Vehicle Emissions results in increased abundance of Particulate Matter] which results in decreased expression of UOX mRNA (PMID 36371460)
- [Vehicle Emissions results in increased abundance of Particulate Matter] which results in increased expression of UPP1 mRNA (PMID 34057650)
- [Vehicle Emissions results in increased abundance of Particulate Matter] which results in increased expression of UQCC5 mRNA (PMID 34057650)
- [Vehicle Emissions results in increased abundance of Particulate Matter] which results in decreased expression of UQCRC2B protein (PMID 34057650)
- [Vehicle Emissions results in increased abundance of Particulate Matter] which results in decreased expression of UQCRQ mRNA (PMID 36371460)
- [Vehicle Emissions results in increased abundance of Particulate Matter] which results in increased expression of URAH mRNA (PMID 34057650)
- [Vehicle Emissions results in increased abundance of Particulate Matter] which results in decreased expression of URP2 mRNA (PMID 36371460)
- [Vehicle Emissions results in increased abundance of Particulate Matter] which results in increased expression of URP2 mRNA (PMID 34057650)
- [Vehicle Emissions results in increased abundance of Particulate Matter] which results in decreased expression of USF1L protein (PMID 34057650)
- [Vehicle Emissions results in increased abundance of Particulate Matter] which results in decreased expression of USF2 protein (PMID 34057650)
- [Vehicle Emissions results in increased abundance of Particulate Matter] which results in decreased expression of VAMP2 protein (PMID 34057650)
- [Vehicle Emissions results in increased abundance of Particulate Matter] which results in decreased expression of VASPB protein (PMID 34057650)
- [Vehicle Emissions results in increased abundance of Particulate Matter] which results in decreased expression of VAV3B mRNA (PMID 34057650)
- [Vehicle Emissions results in increased abundance of Particulate Matter] which results in increased expression of VCANB protein (PMID 34057650)
- [Vehicle Emissions results in increased abundance of Particulate Matter] which results in increased expression of VIP mRNA (PMID 34057650)
- [Vehicle Emissions results in increased abundance of Particulate Matter] which results in decreased expression of VIT protein (PMID 34057650)
- [Vehicle Emissions results in increased abundance of Particulate Matter] which results in decreased expression of VPS36 protein (PMID 34057650)
- [Vehicle Emissions results in increased abundance of Particulate Matter] which results in increased expression of VTG2 protein (PMID 34057650)
- [Vehicle Emissions results in increased abundance of Particulate Matter] which results in increased expression of VTG3 protein (PMID 34057650)
- [Vehicle Emissions results in increased abundance of Particulate Matter] which results in increased expression of VTG5 protein (PMID 34057650)
- [Vehicle Emissions results in increased abundance of Particulate Matter] which results in increased expression of VTG6 protein (PMID 34057650)
- [Vehicle Emissions results in increased abundance of Particulate Matter] which results in increased expression of VTG7 protein (PMID 34057650)
- [Vehicle Emissions results in increased abundance of Particulate Matter] which results in decreased expression of VWA11 protein (PMID 34057650)
- [Vehicle Emissions results in increased abundance of Particulate Matter] which results in increased expression of VWF mRNA (PMID 34057650)
- [Vehicle Emissions results in increased abundance of Particulate Matter] which results in decreased expression of WDR54 protein (PMID 34057650)
- [Vehicle Emissions results in increased abundance of Particulate Matter] which results in decreased expression of WNT4B mRNA (PMID 34057650)
- [Vehicle Emissions results in increased abundance of Particulate Matter] which results in decreased expression of YJEFN3 protein (PMID 34057650)
- [Vehicle Emissions results in increased abundance of Particulate Matter] which results in decreased expression of ZCCHC8 protein (PMID 34057650)
- [Vehicle Emissions results in increased abundance of Particulate Matter] which results in decreased expression of ZMP:0000000760 protein (PMID 34057650)
- [Vehicle Emissions results in increased abundance of Particulate Matter] which results in increased expression of ZNF395B mRNA (PMID 34057650)
- [Vehicle Emissions results in increased abundance of Particulate Matter] which results in decreased expression of ZNF830 protein (PMID 34057650)

Effects on cell and tissue processes:
- [Particulate Matter results in decreased extraembryonic membrane development] which results in decreased anatomical structure regression, in Embryo, Nonmammalian, Yolk Sac (PMID 28391149)
- Particulate Matter results in decreased axon arborization, in Body Regions (PMID 28391149)
- [[Air Pollutants results in increased abundance of Particulate Matter] which affects circulatory system development] which results in decreased blood circulation, in Embryo, Nonmammalian, Cardiovascular System (PMID 37418944)
- [Air Pollutants results in increased abundance of Particulate Matter] which results in decreased blood circulation, in Embryo, Nonmammalian, Cardiovascular System (PMID 37418944)
- [[Air Pollutants results in increased abundance of Particulate Matter] which affects embryo development] which results in increased blood coagulation, in Embryo, Nonmammalian (PMID 38590343)
- [Particulate Matter affects embryo development] which results in increased blood coagulation, in Embryo, Nonmammalian (PMID 38590343)
- [[Air Pollutants results in increased abundance of Particulate Matter] which affects embryo development] which results in decreased blood vessel development, in Embryo, Nonmammalian, Cardiovascular System (PMID 34678400)
- dieckol inhibits the reaction [Particulate Matter results in increased cell death], in Body Regions (PMID 33164846)
- Particulate Matter results in increased cell death, in Body Regions (PMID 33164846)
- [Air Pollutants results in increased abundance of Particulate Matter] which affects circulatory system development, in Embryo, Nonmammalian, Cardiovascular System (PMID 37418944)
- [Air Pollutants results in increased abundance of Particulate Matter] which affects developmental process, in Embryo, Nonmammalian (PMID 37418944)
- Particulate Matter results in increased DNA modification, in Embryo, Nonmammalian, Heart (PMID 32376357)
- [Particulate Matter results in increased DNA modification] which results in increased abundance of 8-Hydroxy-2'-Deoxyguanosine, in Embryo, Nonmammalian, Heart (PMID 32376357)
- [Particulate Matter results in increased DNA modification] which results in increased expression of H2AX protein modified form, in Embryo, Nonmammalian, Heart (PMID 32376357)
- Resveratrol inhibits the reaction [Particulate Matter results in increased DNA modification], in Embryo, Nonmammalian, Heart (PMID 32376357)
- Resveratrol inhibits the reaction [[Particulate Matter results in increased DNA modification] which results in increased abundance of 8-Hydroxy-2'-Deoxyguanosine], in Embryo, Nonmammalian, Heart (PMID 32376357)
- Resveratrol inhibits the reaction [[Particulate Matter results in increased DNA modification] which results in increased expression of H2AX protein modified form], in Embryo, Nonmammalian, Heart (PMID 32376357)
- [Air Pollutants results in increased abundance of Particulate Matter] which results in decreased dopaminergic neuron differentiation, in Embryo, Nonmammalian, Raphe Nuclei (PMID 34678400)
- [Air Pollutants results in increased abundance of Particulate Matter] which affects embryo development, in Embryo, Nonmammalian (PMID 34678400, 38590343)
- [[Air Pollutants results in increased abundance of Particulate Matter] which affects embryo development] which affects embryonic brain development, in Embryo, Nonmammalian, Prosencephalon (PMID 34678400)
- [[Air Pollutants results in increased abundance of Particulate Matter] which affects embryo development] which affects embryonic brain development, in Embryo, Nonmammalian, Mesencephalon (PMID 34678400)
- [[Air Pollutants results in increased abundance of Particulate Matter] which affects embryo development] which affects embryonic brain development, in Embryo, Nonmammalian, Rhombencephalon (PMID 34678400)
- [[Air Pollutants results in increased abundance of Particulate Matter] which affects embryo development] which affects face development, in Embryo, Nonmammalian, Face (PMID 34678400)
- [[Air Pollutants results in increased abundance of Particulate Matter] which affects embryo development] which affects heart development, in Embryo, Nonmammalian, Heart (PMID 38590343)
- [[Air Pollutants results in increased abundance of Particulate Matter] which affects embryo development] which affects nutrient reservoir activity, in Embryo, Nonmammalian, Yolk Sac (PMID 38590343)
- [[Air Pollutants results in increased abundance of Particulate Matter] which affects embryo development] which results in decreased pericardium development, in Embryo, Nonmammalian, Pericardium (PMID 34678400)
- [[Air Pollutants results in increased abundance of Particulate Matter] which affects embryo development] which results in decreased swim bladder formation, in Embryo, Nonmammalian, Air Sacs (PMID 34678400)
- Particulate Matter affects embryo development, in Embryo, Nonmammalian (PMID 38590343)
- [Particulate Matter affects embryo development] which affects heart development, in Embryo, Nonmammalian, Heart (PMID 38590343)
- [Particulate Matter affects embryo development] which affects nutrient reservoir activity, in Embryo, Nonmammalian, Yolk Sac (PMID 38590343)
- [Air Pollutants results in increased abundance of Particulate Matter] which results in decreased erythrocyte aggregation, in Embryo, Nonmammalian, Heart (PMID 34678400)
- [Air Pollutants results in increased abundance of Particulate Matter] which results in increased erythrocyte aggregation, in Embryo, Nonmammalian, Brain (PMID 34678400)
- Particulate Matter results in decreased extraembryonic membrane development, in Embryo, Nonmammalian, Yolk Sac (PMID 28391149)
- [Air Pollutants results in increased abundance of Particulate Matter] which affects hatching, in Embryo, Nonmammalian (PMID 37418944)
- Particulate Matter results in decreased hatching, in Embryo, Nonmammalian (PMID 28391149)
- [Air Pollutants results in increased abundance of Particulate Matter] which results in decreased heart contraction, in Embryo, Nonmammalian, Heart (PMID 37418944)
- [Air Pollutants results in increased abundance of Particulate Matter] which affects heart development, in Embryo, Nonmammalian, Heart (PMID 37418944)
- [Air Pollutants results in increased abundance of Particulate Matter] which results in decreased larval locomotory behavior, in Embryo, Nonmammalian (PMID 34678400)
- Particulate Matter results in increased lipid catabolic process, in Body Regions (PMID 33164846)
- [Vehicle Emissions results in increased abundance of Particulate Matter] which results in decreased microglial cell activation, in Microglia (PMID 36371460)
- Particulate Matter results in increased negative regulation of angiogenesis, in Veins (PMID 28391149)
- Particulate Matter results in increased negative regulation of axon extension, in Body Regions (PMID 28391149)
- Particulate Matter results in increased negative regulation of cardiac muscle contraction, in Heart (PMID 28391149)
- Particulate Matter results in increased negative regulation of heart rate, in Heart (PMID 28391149)
- Particulate Matter results in increased negative regulation of heart rate, in Embryo, Nonmammalian, Heart (PMID 32376357)
- Resveratrol inhibits the reaction [Particulate Matter results in increased negative regulation of heart rate], in Embryo, Nonmammalian, Heart (PMID 32376357)
- nilotinib inhibits the reaction [[Vehicle Emissions results in increased abundance of Particulate Matter] which results in increased negative regulation of neurogenesis], in Embryo, Nonmammalian, Neurons (PMID 32298450)
- [Vehicle Emissions results in increased abundance of Particulate Matter] which results in increased negative regulation of neurogenesis, in Embryo, Nonmammalian, Neurons (PMID 32298450)
- dieckol inhibits the reaction [[Particulate Matter affects nitric oxide metabolic process] which results in increased abundance of Nitric Oxide], in Body Regions (PMID 33164846)
- Particulate Matter affects nitric oxide metabolic process, in Body Regions (PMID 33164846)
- [Particulate Matter affects nitric oxide metabolic process] which results in increased abundance of Nitric Oxide, in Body Regions (PMID 33164846)
- Particulate Matter results in increased positive regulation of apoptotic process, in Embryo, Nonmammalian, Heart (PMID 32376357)
- Resveratrol inhibits the reaction [Particulate Matter results in increased positive regulation of apoptotic process], in Embryo, Nonmammalian, Heart (PMID 32376357)
- Particulate Matter results in increased positive regulation of reactive oxygen species biosynthetic process, in Embryo, Nonmammalian, Heart (PMID 32376357)
- Resveratrol inhibits the reaction [Particulate Matter results in increased positive regulation of reactive oxygen species biosynthetic process], in Embryo, Nonmammalian, Heart (PMID 32376357)
- Particulate Matter results in increased positive regulation of superoxide dismutase activity, in Embryo, Nonmammalian, Heart (PMID 32376357)
- Resveratrol inhibits the reaction [Particulate Matter results in increased positive regulation of superoxide dismutase activity], in Embryo, Nonmammalian, Heart (PMID 32376357)
- dieckol inhibits the reaction [[Particulate Matter affects reactive oxygen species metabolic process] which results in increased abundance of Reactive Oxygen Species], in Body Regions (PMID 33164846)
- Particulate Matter affects reactive oxygen species metabolic process, in Body Regions (PMID 33164846)
- [Particulate Matter affects reactive oxygen species metabolic process] which results in increased abundance of Reactive Oxygen Species, in Body Regions (PMID 33164846)
- [Vehicle Emissions results in increased abundance of Particulate Matter] which affects regulation of autophagy, in Embryo, Nonmammalian, Neurons (PMID 32298450)
- 2-(1,3-dimethyl-2,6-dioxo-1,2,3,6-tetrahydro-7H-purin-7-yl)-N-(4-isopropylphenyl)acetamide inhibits the reaction [Particulate Matter affects swimming behavior] (PMID 29048608)
- Particulate Matter affects swimming behavior (PMID 29048608)
- [Vehicle Emissions results in increased abundance of Particulate Matter] which results in decreased swimming behavior, in Embryo, Nonmammalian, Neurons (PMID 32298450)
